# NKAIN1
Organism: Homo sapiens
Identifier: Q4KMZ8
Protein name: Sodium/potassium-transporting ATPase subunit beta-1-interacting protein 1

Regulation collected from pathway and interaction resources:
- MYC (Myc proto-oncogene protein) regulates transcription of NKAIN1 [HTRIdb; PMID 18414489]
- TRIM28 (Transcription intermediary factor 1-beta) regulates transcription of NKAIN1 [PAZAR; PMID 17542650]

Intercellular roles and location: cell surface, plasma membrane, transmembrane, transporter